# NtrC regulon

Organism: Azospirillum sp. B510
Source: RegPrecise 3
Regulator type: Transcription factor
Regulation mode: activator (repressor)
Size: 13 genes in 7 operons
Method: comparative genomics reconstruction; positions are relative to the first gene's start codon

Regulated operons:
- amtB2. Site: TGCTGAAGGTTTGTGCA at -18 (score 4.3). Genes: amtB2 (AZL_022880): Ammonium transporter.
- glnB-glnA. Site: TGCACAAATATTGTTCA at -198 (score 4.8). Genes: glnB (AZL_019210): Nitrogen regulatory protein P-II; glnA (AZL_019220): Glutamine synthetase type I (EC 6.3.1.2).
- amtB. Site: TGCTCATTTTCTGTGCA at -276 (score 4.7). Genes: amtB (AZL_003060): Ammonium transporter.
- amtB. Site: TGATCGAAATTTAAGCA at -234 (score 4.3). Genes: amtB (AZL_a09490): Ammonium transporter.
- glnK. Sites: TGATCGTATTTTAGGCG at -234 (score 4); CGCCCAATCAACGGGCA at -200 (score 4.2). Genes: glnK (AZL_d00720): Nitrogen regulatory protein P-II.
- potA-potD-potB-potC. Sites: TGCACAAAAAATCGGCA at -146 (score 4.7); TGATCAAGTCATAGTCA at -118 (score 4). Genes: potA (AZL_c00210): Putrescine ABC transporter, ATP-binding component (TC_3.A.1.11.1); potD (AZL_c00220): Putrescine ABC transporter, substrate-binding component (TC_3.A.1.11.1); potB (AZL_c00230): Putrescine ABC transporter, transmembrane component 1 (TC_3.A.1.11.1); potC (AZL_c00240): Putrescine ABC transporter, transmembrane component 2 (TC_3.A.1.11.1).
- nrtA-nrtB-nrtC. Site: TGCACAAAGTATGACCA at -196 (score 4.2). Genes: nrtA (AZL_e03510): Nitrate ABC transporter, substrate-binding component; nrtB (AZL_e03520): Nitrate ABC transporter, permease component; nrtC (AZL_e03530): Nitrate ABC transporter, ATP-binding component.

Biological process: Nitrogen assimilation
Effector: Phosphorylated NtrB, signal histidine kinase
Regulator family: Fis
Regulator locus tag: AZL_015070
Regulog: NtrC - Rhodospirillales
